Cartilage-hair hypoplasia
KEGG disease H01966
Also called: Metaphyseal dysplasia, McKusik type
Category: Ribosomopathy

Cartilage-hair hypoplasia (CHH), also called Metaphyseal dysplasia, McKusik type, is an inherited ribosomal syndrome characterized by short-limb dwarfism with metaphyseal dysplasia, fine, sparse hair, anemia, an increased incidence of cancer, and congenital immunodeficiency. Mutations in the RMRP gene that codes for an RNA subunit of the RNase MRP complex are the cause of CHH.

Genes:
RMRP (RNA component of mitochondrial RNA processing endoribonuclease)

Pathways:
Ribosome biogenesis in eukaryotes (hsa03008)

Parent group:
Other well-defined immunodeficiency syndromes
Primary immunodeficiency disease
Metaphyseal dysplasias

Classification:
Human diseases in ICD-11 classification > 20 Developmental anomalies > Multiple developmental anomalies or syndromes > LD27  Syndromes with skin or mucosal anomalies as a major feature

Cross-references:
ICD-11: LD27.0Y
MeSH: C535916 C563574
OMIM: 250250 250460

References:
Bailly-Botuha C et al. Diffuse lymphoplasmacytic bronchiolitis in cartilage-hair hypoplasia. J Pediatr 152:429-33 (2008) doi:10.1016/j.jpeds.2007.10.010
Bonafe L et al. RMRP gene sequence analysis confirms a cartilage-hair hypoplasia variant with only skeletal manifestations and reveals a high density of single-nucleotide polymorphisms. Clin Genet 61:146-51 (2002) doi:10.1034/j.1399-0004.2002.610210.x
